Feminisation or incomplete development, Primary and accessory male sex organs leads to N/A, Impairment of reproductive capacity
Key event relationship 266, AOP-Wiki
Upstream event: Feminisation or incomplete development, Primary and accessory male sex organs
Downstream event: N/A, Impairment of reproductive capacity

Part of:
- Androgen receptor antagonism leading to adverse effects in the male foetus (mammals) (AOP 19)